IL1B (Homo sapiens): relations recorded in Comparative Toxicogenomics Database (part 2 of 3)
This database curates links between chemicals and genes. Its gene-to-gene pairs are inferred by rule, often only because both genes are linked to the same chemical, so the cited papers may not show a direct effect.

IL1B has its expression controlled by ACSL4 [PMID 32593899]; ADM2 [PMID 34434487]; AGT; AHR [PMID 14993811, 15019843, 22262711, 25445724, 27783115, 28285151 and 3 more]; AIM2 [PMID 22973906]; ALB; ANXA1 [PMID 21777521]; APP; AS3MT [PMID 35226250]; ATG5 [PMID 33217525]; ATG7 [PMID 34238121]; BCL6 [PMID 23737761]; C3; C5; CASR [PMID 19781536]; CAT [PMID 15576237]; CAV1 [PMID 35349355]; CBR1 [PMID 25818598]; CCN1; CLEC4E [PMID 26296894]; CSF3 [PMID 35798096]; CTNNB1 [PMID 34434487]; CXCL16 [PMID 34653535]; CXCL8; CYP1A1 [PMID 14993811, 15576237, 32553695].
IL1B has its expression controlled by CYP1A2 [PMID 15576237]; CYP2C9 [PMID 15576237]; CYP2D6 [PMID 15576237]; CYP2E1 [PMID 15576237]; EIF2AK2 [PMID 30794626]; ELAVL1 [PMID 32968928]; FCER2; GPR4 [PMID 32370492, 34293432]; GSDMD [PMID 30977640, 34920032]; GSDME [PMID 34655567]; GSTM1 [PMID 22867088]; HMGB1 [PMID 35550411]; HMOX1 [PMID 18799798, 20131233]; HNRNPD [PMID 21135123]; HOTAIR [PMID 32968928]; HOXA-AS2 [PMID 32048402]; HSPA1A [PMID 35550411]; IFNG [PMID 15222974, 19549798, 21396992, 21878375, 27224998, 29501766 and 5 more]; IGF1 [PMID 30726812]; IL10 [PMID 1744584, 1940369, 1940799, 7594602, 7902377, 8102388 and 13 more]; IL17A [PMID 29501574]; IL1A [PMID 17884346]; IL1RN [PMID 32316988]; IL32; IL33.
IL1B has its expression controlled by IL6 [PMID 18316168]; INS [PMID 28628672, 33476690, 34920032]; LCN2 [PMID 24570342]; LY96 [PMID 28063877, 29111459]; MEG3 [PMID 35006638]; MFN2 [PMID 32593899]; MIR106B [PMID 32048402]; MIR152 [PMID 32583487]; MIR22 [PMID 30927257]; MIR326 [PMID 32968928]; MIR6515 [PMID 35798096]; MT1A [PMID 18316168]; MT2A [PMID 34623211]; MVK [PMID 20304105]; NEAT1 [PMID 31228597, 34508910]; NFE2L2 [PMID 23331247, 30835941, 36858639]; NFKBIA [PMID 10072544]; NLRP10 [PMID 29501574]; NLRP3 [PMID 30205151, 30796460, 30977640, 32805375, 34238121, 34510229]; OLR1 [PMID 34653535]; OSM; P2RX7 [PMID 29940203]; PKM [PMID 34655567]; PRDX4 [PMID 20446767]; PRKAA1 [PMID 28964808].
IL1B has its expression controlled by RAC1 [PMID 31018152]; RELA [PMID 34520756]; RELB [PMID 27783115]; RIPK3 [PMID 34474091]; S100B; S1PR1 [PMID 32401414]; SCARB1 [PMID 34653535]; SCGB1A1 [PMID 33012733]; SIRT1 [PMID 23199342]; SNCA [PMID 28539244]; SNHG14 [PMID 34529319]; SOS1-IT1 [PMID 35279586]; STAT3 [PMID 14764690, 28958159, 32401414, 33798506]; TF [PMID 33476690]; TGFB1 [PMID 30165855]; THRA [PMID 32223187]; TLR3 [PMID 33161052]; TLR4 [PMID 30977640, 34673087, 36350155]; TLR9 [PMID 28363843]; TNF [PMID 19549798, 21878375, 30096344]; TNFAIP6 [PMID 24912639, 26313688].
IL1B has its state changed by A1CF [PMID 18403674, 18604214, 21051542, 23263486, 36850003]; ABCB1 [PMID 15112361, 17588137, 18946510, 18958421, 19265175, 20600710 and 7 more]; ABCC1 [PMID 12018890, 21078271, 23052202, 23253724, 24444433, 26892147 and 3 more]; ABCC10 [PMID 19841739, 31993881]; ABCC11 [PMID 20718756, 24444433, 27605418]; ABCC2 [PMID 15744755, 15864128, 17618502, 18406506, 18700232, 20026096 and 20 more]; ABCC4 [PMID 15454390, 18403674, 18604214, 21051542, 21483698, 24444433 and 2 more]; ABCG2 [PMID 17032904, 18829547, 19232821, 21971989, 24444433, 27605418 and 2 more]; ADIPOQ [PMID 16934544, 19081562]; ADRA1A [PMID 20030735, 21320518]; ADRA1B [PMID 20030735, 21320518]; ADRA1D [PMID 20030735, 21320518]; ADRA2A [PMID 20030735, 21320518]; ADRA2B [PMID 20030735, 21320518]; ADRA2C [PMID 20030735, 21320518]; ADRB2 [PMID 8102213, 17292646, 26901245]; AGL [PMID 19861503, 24700805, 26341651, 30031708, 30802477, 31838053 and 4 more]; AGT [PMID 12869368, 18331727, 21320518, 24158569, 26901245]; AGTR1 [PMID 15744755, 17618502, 18406506, 18700232, 20026096, 20801209 and 17 more]; AHR [PMID 8738555, 19861503, 26341651, 30031708, 30802477, 31838053 and 4 more]; AIM2 [PMID 33689708, 34006824]; AKR1C3 [PMID 16934544, 19010312, 20036328, 21910479, 29274434]; AKR7A2 [PMID 21910479, 29274434]; AKT1 [PMID 16094411, 21320518]; ALAD [PMID 20600710, 25728017].
IL1B has its state changed by ALB [PMID 11961005, 29274434]; ALDH16A1 [PMID 18403674, 18604214, 21051542, 21983786, 36850003]; ALDH1A1 [PMID 26892147, 27793605]; ALDH1A2 [PMID 10862743, 12547725, 16166285, 16368932, 16818722, 16982809 and 4 more]; ALDH1A3 [PMID 16207763, 16836633, 17473173, 17526768, 18831967, 21138835 and 1 more]; ALDH2 [PMID 19627980, 25263579]; ALOX15 [PMID 23355332, 23872364]; ALOX5 [PMID 10698703, 29274434]; ANXA1 [PMID 21777521]; AOC3 [PMID 16081681, 29274434]; APP [PMID 12192006, 15744755, 17618502, 17964426, 18406506, 18700232 and 22 more]; AQP1 [PMID 21051542]; AQP9 [PMID 15336539, 16968895, 19100828, 21051542, 21078271, 23253724 and 4 more]; ARID5B [PMID 24444433, 24712521, 27605418]; ATF3 [PMID 29102675]; ATOX1 [PMID 2107032, 32278528]; ATP2B1 [PMID 16452157, 21320518]; ATP2B4 [PMID 16452157, 21320518]; ATP7A [PMID 2107032, 11350187, 14985339, 15467011, 15923132, 21336677 and 7 more]; ATP7B [PMID 2107032, 16549536, 19888908, 23355332, 24368744, 24522273 and 1 more]; ATXN2 [PMID 18403674, 18604214, 21051542, 23263486, 36850003]; B3GNT4 [PMID 18403674, 18604214, 21051542, 23263486, 36850003]; BACE1-AS [PMID 35481549]; BAZ1B [PMID 18403674, 18604214, 21051542, 23263486, 36850003]; BDKRB1 [PMID 21320518].
IL1B has its state changed by BDKRB2 [PMID 15363968, 17571167, 18054572, 21320518]; BGN [PMID 19627980, 35234341]; BICD1 [PMID 15744755, 17618502, 18406506, 18700232, 20026096, 20801209 and 17 more]; BMP15 [PMID 16934544, 22366471]; BMP2 [PMID 16934544, 23313114]; C5 [PMID 19284563, 19346296, 21320518]; CA1 [PMID 2107032, 8980878, 9368606, 23720494]; CASP1 [PMID 1574116, 7878046, 8035875, 8999548, 9121587, 10080100 and 8 more]; CASR [PMID 17041782, 19781536, 21320518, 21562303]; CAT [PMID 7491977, 9825118, 11297530, 11435997, 11641398, 15744755 and 32 more]; CAV3 [PMID 21294223, 21320518]; CCL11 [PMID 10984371, 21320518]; CCL13 [PMID 10984371, 21320518]; CCL2 [PMID 10984371, 16771778, 21320518]; CCL5 [PMID 10984371, 21320518]; CCL7 [PMID 10984371, 21320518]; CCR10 [PMID 12055238, 21320518]; CCR4 [PMID 12055238, 21320518]; CCR8 [PMID 12055238, 21320518]; CCR9 [PMID 12055238, 21320518]; CD14 [PMID 15910421]; CD247 [PMID 19186073, 24792400, 26091108]; CD28 [PMID 14607919, 19186073, 21320518, 24792400, 26091108]; CD36 [PMID 35380827]; CD3D [PMID 19186073, 24792400, 26091108].
IL1B has its state changed by CD3E [PMID 19186073, 24792400, 26091108]; CD3G [PMID 19186073, 24792400, 26091108]; CD40LG [PMID 19186073]; CDH13 [PMID 15744755, 17618502, 18406506, 18700232, 20026096, 20801209 and 17 more]; CDIP1 [PMID 35481549]; CES2 [PMID 11716702, 12171891, 15592324, 16203781, 16271446, 34699766]; CGA [PMID 16934544, 19501113, 20378682, 22451503]; CGB3 [PMID 8263139, 16934544, 18191855, 19368227, 20130263, 22429990 and 2 more]; CGB5 [PMID 8263139, 16934544, 18191855, 19368227, 20130263, 22429990 and 2 more]; CGB8 [PMID 8263139, 16934544, 18191855, 19368227, 20130263, 22429990 and 2 more]; CHRM1 [PMID 12456425, 21320518]; CHRNA5 [PMID 35131329]; CHRNA7 [PMID 21051662, 21320518, 21715663]; CHRNA9 [PMID 29642561]; CHRNB2 [PMID 21320518, 21715663]; CLDN3 [PMID 2107032, 23053666]; CLDN4 [PMID 2107032, 23053666]; COMT [PMID 15288375, 16934544]; CP [PMID 12572680, 19627980]; CPOX [PMID 11248690, 23355332]; CSF2 [PMID 29274434, 37871686]; CSF3 [PMID 9018096, 21078271, 22940758, 23253724, 26892147, 30116142 and 1 more]; CXCL10 [PMID 21320518, 25833952]; CXCL12 [PMID 10984371, 11872090, 21320518]; CXCL2 [PMID 21320518, 25833952].
IL1B has its state changed by CXCL5 [PMID 21320518, 25833952]; CXCL8 [PMID 10984371, 11298490, 15748943, 20655936, 21320518, 21447443 and 1 more]; CXCL9 [PMID 12517959, 21320518, 25833952]; CXCR1 [PMID 11298490, 12055238, 21320518]; CXCR2 [PMID 11298490, 21320518, 25833952]; CXCR3 [PMID 12055238, 12517959, 21320518, 25833952]; CXCR4 [PMID 12055238, 21320518]; CXCR5 [PMID 12055238, 21320518]; CYP17A1 [PMID 16702327, 29740324]; CYP19A1 [PMID 9435150, 16024248, 16030167, 16054388, 16569475, 16934544 and 4 more]; CYP1A1 [PMID 15720144, 15744755, 16934544, 17618502, 18406506, 18700232 and 25 more]; CYP1A2 [PMID 15744755, 17618502, 18406506, 18700232, 20026096, 20801209 and 19 more]; CYP1B1 [PMID 15720144, 15958554, 19666078, 29960001, 35297523, 37436145]; CYP26A1 [PMID 18059332, 26892147]; CYP26B1 [PMID 26892147, 29379198]; CYP27A1 [PMID 8078928, 8443234, 8496670, 9215552, 9660774, 11408283 and 10 more]; CYP27B1 [PMID 16494812, 19186073, 21542014, 26091108, 26704532]; CYP2A6 [PMID 27180639, 29642561, 32473187, 35131329]; CYP2B6 [PMID 15744755, 17618502, 18406506, 18700232, 20026096, 20801209 and 17 more]; CYP2C19 [PMID 9714305, 15744755, 16934544, 17618502, 18406506, 18700232 and 23 more]; CYP2C9 [PMID 25061110, 29274434]; CYP2D6 [PMID 15744755, 17618502, 18406506, 18700232, 20026096, 20801209 and 19 more]; CYP2E1 [PMID 19028543, 21320518, 25061110, 29274434]; CYP3A4 [PMID 19464576, 25061110, 29274434, 30204913, 30500380, 31639409]; CYP4A11 [PMID 25061110, 29274434].
IL1B has its state changed by CYSLTR1 [PMID 8014876, 9934474, 10391245, 10462554, 10509933, 11093801 and 6 more]; CYSLTR2 [PMID 11093801, 21320518]; DCXR [PMID 28595002, 29274434]; DEK [PMID 19861503, 26341651, 28558019, 30031708, 30116142, 30802477 and 5 more]; DHFR [PMID 21310277, 26974319, 29685624, 30116142]; DIO1 [PMID 16131326, 16935842, 17105838, 21565810, 23397585, 32223187]; DIO2 [PMID 23397585, 26004626, 32223187]; DIO3 [PMID 23397585, 32223187]; EDN1 [PMID 19429182, 21320518]; EGF [PMID 1502195, 2107032, 8980878, 9368606, 11527950, 15613483 and 2 more]; EIF2AK2 [PMID 30794626]; ELAVL1 [PMID 32968928]; ESR1 [PMID 16061840, 16934544, 19861503, 26341651, 30031708, 30802477 and 8 more]; ESRRA [PMID 16934544, 20351196]; F2 [PMID 2125206, 8968517, 21320518, 22244921, 32805375]; F2RL1 [PMID 16793902, 17571167, 21320518]; F2RL3 [PMID 16702038, 21320518]; FAM66C [PMID 19861503, 26341651, 30031708, 30802477, 31838053, 32643284 and 4 more]; FANCA [PMID 37483096]; FCAMR [PMID 23159501, 23159502, 28355232]; FGF21 [PMID 15902306, 19861503, 26341651, 30031708, 30802477, 31838053 and 4 more]; FGF23 [PMID 15264182, 15917335, 16020653, 19186073, 26091108]; FGF8 [PMID 16934544]; FGF9 [PMID 16934544, 22798350]; FLOT1 [PMID 8473757, 18403674, 18604214, 19580863, 22273745, 22669515 and 5 more].
IL1B has its state changed by FLOT2 [PMID 8473757, 18403674, 18604214, 19580863, 22273745, 22669515 and 5 more]; FOLR1 [PMID 19732866, 26974319, 29685624, 30116142]; FSHB [PMID 8263139, 16934544, 17028438, 18535249, 19081562, 19501113 and 12 more]; FUT2 [PMID 18776911, 30116142]; G3BP1 [PMID 19861503, 26341651, 30031708, 30802477, 31838053, 32643284 and 4 more]; GC [PMID 6894152, 19186073, 26091108]; GCLC [PMID 18556457, 19515364, 20600710, 26138014, 26809137, 30796460 and 2 more]; GCLM [PMID 18560528, 20600710, 21925580]; GDF9 [PMID 16934544, 22366471]; GEMIN4 [PMID 15744755, 17618502, 18406506, 18700232, 19782127, 20026096 and 20 more]; GH1 [PMID 17311540, 17324600, 24158569]; GPBAR1 [PMID 21320518, 23022524]; GPX1 [PMID 8824885, 29274434]; GRB14 [PMID 15744755, 17618502, 18406506, 18700232, 20026096, 20801209 and 17 more]; GSDMD [PMID 11728343, 12660148, 15192144, 17641058, 19250700, 20495003 and 6 more]; GSDME [PMID 33689708, 34655567, 35925383]; GSS [PMID 20600710, 21967774]; GSTA1 [PMID 19515364, 20600710]; GSTM1 [PMID 19515364, 20600710, 25728017]; GSTP1 [PMID 15744755, 17618502, 18406506, 18560528, 18700232, 19515364 and 23 more]; GSTT1 [PMID 18403674, 18604214, 19515364, 20600710, 21051542, 21967774 and 2 more]; HCAR2 [PMID 16386710, 26892147]; HCAR3 [PMID 16386710, 19237584, 21320518, 26892147]; HK1 [PMID 37001609]; HLA-B [PMID 36423715].
IL1B has its state changed by HLF [PMID 18403674, 18604214, 21051542, 23263486, 36850003]; HMGB1; HMOX1 [PMID 16959961, 18178725, 21660147, 23355332, 26892147]; HNF1B [PMID 19861503, 26341651, 30031708, 30802477, 31838053, 32623698 and 4 more]; HNF4G [PMID 18403674, 18604214, 21051542, 23263486, 36850003]; HOTAIR [PMID 32968928]; HRAS [PMID 14971653, 25448439]; HRH1 [PMID 2419744, 11238657, 19443731, 21320518, 32061592]; HRH4 [PMID 11181941, 17507084, 21320518]; HSD17B1 [PMID 16054388, 16934544, 18855374]; HSD17B12 [PMID 16166196, 16934544, 17280614, 17641292]; HSD17B2 [PMID 16054388, 16934544]; HSD17B4 [PMID 16054388, 16934544]; HSD17B7 [PMID 16054388, 16934544]; HSPA1A [PMID 20655936, 21447443, 31730894]; HSPA1B [PMID 2107032, 8980878, 9368606, 16513158]; HTN3 [PMID 18975018, 29274434]; HTR1D [PMID 15802305, 17203304]; HTR3A [PMID 15802305]; HTR4 [PMID 15802305]; HTR7 [PMID 15802305]; IAPP [PMID 23793354, 29274434]; IFNA1 [PMID 2107032, 8980878, 9368606, 16005709]; IFNA13 [PMID 2107032, 8980878, 9368606, 16005709]; IFNG [PMID 2107032, 8980878, 9368606, 19306086, 21320518, 23747339 and 4 more].
IL1B has its state changed by IGF1 [PMID 16934544, 17656051, 19081562, 19861503, 21239528, 21315524 and 14 more]; IGF1R [PMID 18403674, 18604214, 21051542, 23263486, 36850003]; IGF2 [PMID 16934544, 24055520]; IGF2BP2 [PMID 35226250]; IL13 [PMID 24518246, 26091108, 29274434]; IL1A [PMID 1502195, 2107032, 8980878, 9278552, 9368606]; IL1F10 [PMID 15744755, 17618502, 18406506, 18700232, 20026096, 20801209 and 17 more]; IL1RN [PMID 15744755, 17618502, 18406506, 18700232, 20026096, 20801209 and 18 more]; IL32; IL4 [PMID 26091108]; IL6 [PMID 2107032, 8980878, 9368606, 15744755, 16513158, 17618502 and 25 more]; INHBB [PMID 18403674, 18604214, 21051542, 23263486, 36850003]; INS [PMID 3511099, 7956951, 8725009, 8895337, 9589670, 11162573 and 30 more]; ITGB3 [PMID 15802305, 16724005, 17203304]; ITPR1 [PMID 17241155, 21320518]; KCND2 [PMID 19861503, 26341651, 30031708, 30802477, 31838053, 32643284 and 4 more]; KCNN4 [PMID 14985237, 21320518]; KCNQ1 [PMID 15744755, 17618502, 18406506, 18700232, 20026096, 20801209 and 17 more]; KDM7A-DT [PMID 34773593]; KDR [PMID 21320518]; KNG1 [PMID 10535458, 15363968, 18054572, 21320518]; KPNA4 [PMID 36515797]; LEP [PMID 2107032, 8980878, 9368606, 10965932, 12813001, 16154199 and 1 more]; LHB [PMID 8263139, 16934544, 19394185, 23433069]; LPL [PMID 19861503, 20628023, 26341651, 30031708, 30802477, 31838053 and 4 more].
IL1B has its state changed by LY96 [PMID 29111459]; MAF [PMID 18403674, 18604214, 21051542, 23263486, 36850003]; MAOA [PMID 15802305, 18405062]; MAPK14 [PMID 23851002]; MCOLN1 [PMID 2107032, 8980878, 9368606, 20864526]; METTL14 [PMID 35226250]; MIR134 [PMID 34773593]; MIR135B [PMID 28484287]; MIR149 [PMID 15744755, 17618502, 18406506, 18700232, 20026096, 20801209 and 18 more]; MIR17 [PMID 37483096]; MIR182 [PMID 2107032, 8980878, 9368606, 22045813]; MIR183 [PMID 2107032, 8980878, 9368606, 22045813]; MIR200C [PMID 35607288]; MIR212 [PMID 29611404]; MIR214 [PMID 35481549]; MIR217 [PMID 33283391]; MIR23B [PMID 19861503, 26341651, 30031708, 30802477, 31838053, 32643284 and 4 more]; MIR326 [PMID 32968928]; MIR330 [PMID 33049095]; MIR671 [PMID 36515797]; MIR96 [PMID 2107032, 8980878, 9368606, 22045813]; MPO [PMID 19464576, 25531135, 26262998, 28444390, 30204913, 31639409]; MT1A [PMID 19515364, 20600710, 22233731, 22995156, 34510229]; MT1M [PMID 20600710, 22233731]; MT2A [PMID 20303360, 20600710, 21328412, 22233731, 34510229].
IL1B has its state changed by MT4 [PMID 19515364, 20600710]; MTHFR [PMID 2107032, 16621645, 16690736, 17115185, 21869730, 24241962 and 6 more]; MVK [PMID 17075836, 21430599, 24073415]; NAMPT [PMID 16934544, 23315983]; NAT2 [PMID 15744755, 17618502, 18406506, 18700232, 19861503, 20026096 and 26 more]; NBDY [PMID 2107032, 8980878, 9368606, 23720494]; NFAT5 [PMID 18403674, 18604214, 21051542, 23263486, 36850003]; NGB [PMID 2107032, 8980878, 9368606, 19154338, 26901245]; NLRP3 [PMID 18403674, 23937860, 26809137, 26901245, 30796460, 32805375 and 3 more]; NOTCH1 [PMID 33159583]; NQO1 [PMID 9343371, 15044633, 29274434]; NR0B2 [PMID 19861503, 22062806, 26341651, 30031708, 30802477, 31838053 and 4 more]; NR1I2 [PMID 19861503, 24204015, 26341651, 26616219, 30031708, 30802477 and 5 more]; NUPR1 [PMID 16822955, 19861503, 26341651, 30031708, 30802477, 31838053 and 4 more]; OR1D2 [PMID 21320518, 21454470]; OSM; OTUB1 [PMID 19627980, 35234341]; P2RX3 [PMID 12694404, 21320518]; P2RX7 [PMID 21320518]; P2RY1 [PMID 12694404, 21320518, 29642561]; P2RY11 [PMID 29642561]; P2RY2 [PMID 21320518]; P2RY4 [PMID 12694404, 21320518]; PAFAH1B1 [PMID 15001556, 21320518]; PARP1 [PMID 15802305, 21990073].
IL1B has its state changed by PDGFB [PMID 19576918, 21320518]; PIGR [PMID 23159501, 23159502, 28355232]; PIK3R3 [PMID 34773593]; PKD1 [PMID 15001556, 21320518]; PKD2 [PMID 15001556, 21320518]; PKM [PMID 19861503, 22574221, 26341651, 30031708, 30802477, 31838053 and 5 more]; PLA2G1B [PMID 15528384, 21320518]; PLA2G6 [PMID 29642561]; PON1 [PMID 18403674, 18604214, 20079818, 21051542, 23747713, 36850003]; PON2 [PMID 16141008, 16185677, 19861503, 21320518, 26341651, 30031708 and 6 more]; PON3 [PMID 20079818]; POR [PMID 20561902, 21215309, 25061110, 27558805, 29058724, 29274434]; PPARA [PMID 19861503, 20404010, 26341651, 30031708, 30802477, 31838053 and 4 more]; PPARG [PMID 19861503, 26341651, 26892147, 30031708, 30802477, 31838053 and 5 more]; PPCDC [PMID 2107032, 8980878, 9368606, 23720494]; PRDX1 [PMID 29274434]; PRKAA1 [PMID 35331853]; PRKAA2 [PMID 15744755, 17618502, 18406506, 18700232, 20026096, 20801209 and 17 more]; PRKAG2 [PMID 18403674, 18604214, 21051542, 23263486, 36850003]; PRKCD [PMID 25523949, 29274434]; PRKCE [PMID 16793902, 21320518]; PRKD1 [PMID 15471852, 21320518]; PRL [PMID 2943108, 12650681, 16934544]; PRNCR1 [PMID 33049095]; PRNP [PMID 17112476, 29274434].
IL1B has its state changed by PSEN1 [PMID 2107032, 8980878, 9368606, 15744755, 17618502, 18406506 and 21 more]; PTGDR2 [PMID 16256979, 21320518]; PTGDS [PMID 16386710, 26892147]; PTGIR [PMID 21320518]; PTGS1 [PMID 16386710, 26892147]; PTH [PMID 15891005, 16094769, 19186073, 21320518, 26091108]; PTPRD [PMID 15744755, 17618502, 18406506, 18700232, 20026096, 20801209 and 17 more]; PVT1 [PMID 32830409]; PYCARD [PMID 1574116, 18403674, 22267217]; RAC1 [PMID 31018152]; RBP4 [PMID 19861503, 26341651, 30031708, 30802477, 31228551, 31838053 and 4 more]; RDH10 [PMID 16982809, 26892147]; REG3A [PMID 37209277]; RETN [PMID 14671216, 19861503, 26341651, 30031708, 30802477, 31838053 and 4 more]; RNASEL [PMID 19861503, 24651439, 26341651, 30031708, 30802477, 31838053 and 4 more]; ROCK1 [PMID 24760326]; ROCK2 [PMID 24760326]; RYR1 [PMID 16372898, 18719443, 19191329, 21320518]; SAMSN1 [PMID 23159501, 23159502, 28355232]; SCO1 [PMID 2107032, 21563821]; SCO2 [PMID 2107032, 21563821, 23345593]; SCT [PMID 1220513, 21320518]; SDR16C5 [PMID 26892147, 27793605]; SELENBP1 [PMID 2107032, 23720494]; SELENOP [PMID 20600710, 21967774].
IL1B has its state changed by SFMBT1 [PMID 18403674, 18604214, 21051542, 23263486, 36850003]; SGK2 [PMID 19861503, 24204015, 26341651, 30031708, 30802477, 31838053 and 4 more]; SIGIRR [PMID 19948160]; SIRT1 [PMID 23199342, 30796460, 35331853]; SIRT4 [PMID 24603126]; SIRT6 [PMID 29274434, 36356655]; SLC11A2 [PMID 2107032, 8980878, 9368606, 12388109, 19306086, 20600710 and 4 more]; SLC16A1 [PMID 19023563, 25053413]; SLC19A1 [PMID 16750224, 16900951, 17325736, 24444433, 25078587, 26974319 and 3 more]; SLC19A3 [PMID 26528626, 26881113, 28484287, 29611404, 32968928, 34481870 and 4 more]; SLC22A1 [PMID 9260930, 11388889, 12110607, 16141367, 16142924, 17588137 and 25 more]; SLC22A12 [PMID 14694169, 18403674, 18604214, 20639259, 21051542, 21272127 and 3 more]; SLC22A2 [PMID 9260930, 12110607, 16141367, 17220237, 19740083, 20924140 and 11 more]; SLC22A23 [PMID 26881113, 28484287, 28597291, 29611404, 32968928, 34481870 and 4 more]; SLC22A3 [PMID 9830022, 10966924, 12110607, 12411423, 16141367, 20562519 and 12 more]; SLC22A6 [PMID 9890559, 10388637, 10393680, 10772282, 12388633, 12472777 and 10 more]; SLC22A7 [PMID 12065749, 15901346, 24444433, 27605418]; SLC22A8 [PMID 16098483, 20600710, 24444433, 27377006, 27605418, 28890383 and 2 more]; SLC22A9 [PMID 9890559, 10388637, 10393680, 10772282, 12388633, 21451212]; SLC29A1 [PMID 9722937, 20185188]; SLC29A4 [PMID 20858707, 26881113, 28484287, 29611404, 32968928, 34481870 and 4 more]; SLC2A1 [PMID 17064664, 19861503, 21078271, 21265952, 23253724, 23615963 and 10 more]; SLC2A9 [PMID 18327256, 18327257, 18403674, 18604214, 21051542, 22132990 and 1 more]; SLC30A1 [PMID 2107032, 8980878, 9368606, 18615482]; SLC30A2 [PMID 2107032, 8980878, 9368606, 17065149, 17126599, 17349999 and 2 more].
IL1B has its state changed by SLC30A3 [PMID 2107032, 8980878, 9368606, 17349999]; SLC30A5 [PMID 2107032, 8980878, 9368606, 17234632]; SLC30A7 [PMID 35607288]; SLC30A8 [PMID 2107032, 8980878, 9368606, 16984975]; SLC31A1 [PMID 2107032, 25594011, 32278528, 34560070]; SLC31A2 [PMID 2107032, 24522273]; SLC39A1 [PMID 2107032, 8980878, 9368606, 11301334, 12888280, 14525987 and 3 more]; SLC39A14 [PMID 28904291, 34510229]; SLC39A4 [PMID 2107032, 8980878, 9368606, 12801924, 14709598, 15322118 and 2 more]; SLC39A6 [PMID 2107032, 8980878, 9368606, 12839489, 17126599, 18272141]; SLC39A8 [PMID 2107032, 8980878, 9368606, 18390834, 18556457, 22345571 and 7 more]; SLC3A2 [PMID 20600710, 28786956]; SLC45A4 [PMID 29058724, 29274434]; SLC46A1 [PMID 17156779, 21879757, 23355332, 24444433, 27605418]; SLC47A1 [PMID 22419765, 26881113, 27871888, 28484287, 29611404, 32968928 and 6 more]; SLC47A2 [PMID 22419765, 26881113, 27871888, 28484287, 29611404, 32968928 and 6 more]; SLC5A1 [PMID 19861503, 23927891, 26341651, 30031708, 30802477, 31838053 and 4 more]; SLC6A2 [PMID 24841869, 26881113, 28484287, 29611404, 29908239, 32968928 and 5 more]; SLC6A3 [PMID 11027249, 17250655, 19945523, 24841869, 26881113, 28484287 and 8 more]; SLC6A4 [PMID 15802305, 17203304]; SLC7A11 [PMID 19627980, 35234341]; SLCO1A2 [PMID 16702441, 17588137, 18946510, 18958421, 19265175, 21447443 and 8 more]; SLCO1B1 [PMID 15744755, 17588137, 17618502, 18406506, 18700232, 18946510 and 33 more]; SLCO1B3 [PMID 15744755, 17588137, 17618502, 18406506, 18700232, 18946510 and 30 more]; SLCO2A1 [PMID 17588137, 18946510, 18958421, 19265175, 21447443, 22869926 and 5 more].
IL1B has its state changed by SLCO2B1 [PMID 17588137, 18946510, 18958421, 19265175, 20176623, 21447443 and 7 more]; SLCO5A1 [PMID 17588137, 18946510, 18958421, 19265175, 21447443, 22869926 and 5 more]; SMIM1 [PMID 2107032, 23720494]; SMOX [PMID 19464576, 23707493, 30204913, 31639409]; SNCA [PMID 19032594, 26881113, 28484287, 29274434, 29611404, 32968928 and 5 more]; SNHG12 [PMID 34783303]; SOD1 [PMID 8824885, 29274434]; SOD2 [PMID 10464329, 11297530, 12538496, 15744755, 16162655, 16910777 and 31 more]; SP1 [PMID 18556457, 26138014, 26809137, 30796460, 35650140]; SPHK1 [PMID 21320518, 22251058, 26045781, 32401414]; SRSF1 [PMID 29642561, 35568131]; STAR [PMID 11851725, 12368294, 15863358]; STAT3 [PMID 32401414]; STC1 [PMID 18403674, 18604214, 21051542, 23263486, 36850003]; STIM1 [PMID 18439569, 21320518]; SULT1A1 [PMID 23159501, 23159502, 24307569]; SULT1E1 [PMID 16934544]; TAB2 [PMID 15744755, 17618502, 18406506, 18700232, 20026096, 20801209 and 16 more]; TF [PMID 1375080, 8968517]; TGFA [PMID 9263032, 11527950, 21320518]; TGFB1 [PMID 15703175, 16934544, 18635743, 21320518, 36850003]; TGFBR2 [PMID 36850003]; THRA [PMID 32223187]; TLR4 [PMID 15526270, 28599265, 34481870]; TLR5 [PMID 24035785].
IL1B has its state changed by TMEM171 [PMID 18403674, 18604214, 21051542, 23263486, 36850003]; TNF [PMID 2107032, 7532385, 7534305, 7956951, 8980878, 9368606 and 28 more]; TP63 [PMID 23159501, 23159502, 25566987]; TPH1 [PMID 15802305, 17203304, 18405062]; TRIM46 [PMID 18403674, 18604214, 21051542, 23263486, 36850003]; TRPA1 [PMID 17314320, 17684094, 19507004, 21320518]; TRPC1 [PMID 21320518, 24953315]; TRPC6 [PMID 11535132, 14551041, 21320518, 21562303]; TRPM2 [PMID 21320518, 22036725]; TRPM7 [PMID 2107032, 8980878, 9368606, 19515901, 21320518, 30770447 and 3 more]; TRPV1 [PMID 11606325, 15744755, 16597917, 17332266, 17508023, 17618502 and 23 more]; TRPV2 [PMID 21320518]; TRPV4 [PMID 18355916, 19666518, 21320518, 24158569]; TRPV5 [PMID 2107032, 8980878, 9368606, 21320518, 23747339, 23968883 and 1 more]; TRPV6 [PMID 2107032, 8980878, 9368606, 17292493, 19996302, 21146870 and 4 more]; UBE2E2 [PMID 15744755, 17618502, 18406506, 18700232, 20026096, 20801209 and 17 more]; UBE2Q2 [PMID 18403674, 18604214, 21051542, 23263486, 36850003]; UCA1 [PMID 36515797]; UOX [PMID 16313266, 18403674, 18604214, 21051542, 36850003]; USP18 [PMID 33930521]; VDR [PMID 20600710, 25728017]; VEGFA [PMID 14551041, 18403674, 18604214, 21051542, 21320518, 23263486 and 4 more]; VPS26A [PMID 15744755, 17618502, 18406506, 18700232, 20026096, 20801209 and 17 more]; XBP1 [PMID 30796460]; XDH [PMID 9091892, 18403674, 18604214, 19158351, 21051542, 22036979 and 1 more].
IL1B has its state changed by XPC [PMID 15744755, 17618502, 18406506, 18700232, 20026096, 20801209 and 17 more]; YWHAZ [PMID 19861503, 26341651, 30031708, 30802477, 31838053, 32643284 and 4 more].
IL1B is affected by (+)-catechin [PMID 17103373, 19557821, 26187476]; (+)-epicatechin-3-O-gallate [PMID 26187476]; (+)-pilocarpine [PMID 19951488]; (-)-anisomycin [PMID 15019843, 36928891]; (-)-epigallocatechin 3-gallate [PMID 12628509, 18377686, 19557821, 20816778, 26187476, 27659729 and 2 more]; (1->3)-beta-D-glucan [PMID 11985352, 12574323, 12628480, 12879239, 12946449, 15550091 and 8 more]; (20S)-ginsenoside Rg3 [PMID 34423507]; (E)-roxithromycin [PMID 17524151]; (R)-adrenaline [PMID 10588509]; (S)-colchicine [PMID 20624997, 29594315]; (S)-ropivacaine [PMID 36858639]; 1'-acetoxychavicol acetate [PMID 15905586]; 1,1,1-trichloro-2,2-bis(4-hydroxyphenyl)ethane [PMID 30017638]; 1,2,5,6,9,10-hexabromocyclododecane [PMID 27297965, 37923287]; 1,3-benzothiazole-2-thiol [PMID 33715048]; 1,4-phenylenediamine [PMID 15140218]; 1-O-palmitoyl-2-O-(5-oxovaleryl)-sn-glycero-3-phosphocholine [PMID 16386258]; 1-bromopropane [PMID 16815550]; 1-chloro-2,4,6-trinitrobenzene [PMID 15734285, 16442096, 17429439, 18854230]; 1-chloro-2,4-dinitrobenzene [PMID 11033066, 16314067, 18652873, 19647056, 20146380, 21404309 and 6 more]; 1-nitropyrene [PMID 19041380]; 1-phenyl-1-cyclopentanecarboxylic acid 2-[2-(diethylamino)ethoxy]ethyl ester [PMID 32816093]; 15-acetyldeoxynivalenol [PMID 23792671, 24793808]; 15-deoxy-delta(12,14)-prostaglandin J2 [PMID 11457450, 12604364, 14998300]; 15-oxo-ETE [PMID 25450232].
IL1B is affected by 17beta-estradiol [PMID 16298037, 16934544, 17068060, 17266178, 20600708, 20621171 and 7 more]; 18alpha-glycyrrhetinic acid [PMID 10460758]; 1H-imidazole [PMID 29953848]; 2,2',4,4',5,5'-hexachlorobiphenyl [PMID 22262711]; 2,2',4,4'-Tetrabromodiphenyl ether [PMID 25614096, 26808241, 37357614]; 2,2'-bipyridine [PMID 24570342]; 2,2,2-trichloroethanol [PMID 36423715]; 2,3,7,8-tetrachlorodibenzodioxine [PMID 7755487, 9224809, 10198199, 10496962, 12167310, 14725856 and 39 more]; 2,4,6-trinitrobenzenesulfonic acid [PMID 15140218, 15604057, 15793857, 15867298, 15973123, 16782535 and 19 more]; 2,4-D [PMID 37236337]; 2-(2-amino-3-methoxyphenyl)chromen-4-one [PMID 10712238, 10903806, 11854442, 12065299, 14581482, 16359550 and 13 more]; 2-Hydroxy-6-(8,11,14-pentadecatrienyl)benzoic acid [PMID 18349320]; 2-bromo-2-(bromomethyl)pentanedinitrile [PMID 33715048]; 2-deoxy-D-glucose [PMID 21211511]; 2-methyl-1,4-phenylenediamine [PMID 15140218]; 2-methylserotonin [PMID 15802305]; 2-nitrofluorene [PMID 36941454]; 2-palmitoylglycerol [PMID 37199045]; 2-tert-butylhydroquinone [PMID 35724838]; 2-trans,6-trans,10-trans-geranylgeranyl diphosphate [PMID 10946302, 17075836]; 25-hydroxycholesterol [PMID 11851725]; 27-Hydroxycholesterol [PMID 11851725]; 3'-O-(4-Benzoyl)benzoyl ATP [PMID 29642561]; 3,3',4,4',5-pentachlorobiphenyl [PMID 16445085, 22262711, 25433332, 26519613, 28351761, 29216392 and 4 more]; 3,3',4,4'-tetrachlorobiphenyl [PMID 21925196, 26519613, 32220049].
IL1B is affected by 3,3',5,5'-tetrabromobisphenol A [PMID 27297965, 30055667]; 3,3',5-triiodo-L-thyronine [PMID 32223187, 32816093, 33476690]; 3-Nitrobenzanthrone [PMID 34036453]; 3-isobutyl-1-methyl-7H-xanthine [PMID 28628672, 33476690]; 3-methyladenine [PMID 30205151, 30237538, 33217525, 34238121]; 3-methylcholanthrene [PMID 14993811, 35487396]; 3-methylthiopropanal [PMID 15576237]; 3alpha-hydroxy-5beta-pregnan-20-one [PMID 19458216]; 4',5,7-Trimethoxyflavone [PMID 24134915]; 4,4'-sulfonyldiphenol [PMID 28628672]; 4-(ethoxymethylene)-2-phenyloxazol-5-one [PMID 16557482, 18652873, 18710581, 19647056, 21404309, 24205293 and 1 more]; 4-hydroxynon-2-enal [PMID 19627980]; 4-nitroaniline [PMID 29594315]; 4-nitrobenzyl bromide [PMID 33715048]; 4-nonylphenol [PMID 20194071]; 4-phenylbutyric acid [PMID 17709599, 35297523, 36646296]; 5-azacytidine [PMID 32894642]; 5-fluorouracil [PMID 18523641, 19528421, 20844880, 30125396]; 5-formyltetrahydrofolic acid [PMID 24444433]; 6-chloro-2,3,4,9-tetrahydro-1H-carbazole-1-carboxamide [PMID 20426787, 37436145]; 7,8-dihydroxycoumarin [PMID 37209277]; 7,9-dihydro-1H-purine-2,6,8(3H)-trione [PMID 18403674, 18604214, 21051542, 26296894, 29960001, 36850003]; 8-Br-cAMP [PMID 11112151]; 8-OH-DPAT [PMID 15802305]; 8-bromo-3',5'-cyclic GMP [PMID 8904084].